YwbI regulon
Paenibacillus sp. JDR-2, RegPrecise 3

Biological process: Cell wall metabolism
Regulator family: LysR
Regulator locus tag: Pjdr2_1917
Regulog: YwbI - Bacillales
Regulator type: Transcription factor
Size: 2 genes in 1 operons
Method: comparative genomics reconstruction; positions are relative to the first gene's start codon

Regulated operons:
- cidA-ywbG. Site: AAATGTATTTTACCTAT at -60 (score 5.6). Genes: cidA (Pjdr2_1918): Holin-like protein CidA; ywbG (Pjdr2_1919): Anti-holin factor controlling activity of murein hydrolases.
